Curated chemical-gene interactions, Comparative Toxicogenomics Database
Organism: Mus musculus

The compound binds to protein:
- Kat2b (PMID 28077572)

Interactions in context:
- ACOT8 protein affects the hydrolysis of the compound analog (PMID 16141203)

Effects on cell and tissue processes:
- [[Air Pollutants results in increased abundance of Particulate Matter] which affects coenzyme A metabolic process] which affects the abundance of the compound, in Plasma (PMID 39002939)
- [Cadmium Chloride affects coenzyme A metabolic process] which results in decreased abundance of the compound, in Kidney Tubules, Proximal (PMID 26235813)

Compound: Coenzyme A (MeSH D003065)
